Benzamides
Homo sapiens, Comparative Toxicogenomics Database, MeSH D001549

Interactions in context:
- [Benzamides co-treated with PPARA protein] results in increased expression of ACOX2 mRNA (PMID 28242381)
- Benzamides analog inhibits the reaction [4-(N-methyl-N-nitrosamino)-1-(3-pyridyl)-1-butanone results in increased expression of CCND1 mRNA] (PMID 28321046)
- [Benzamides co-treated with PPARA protein] results in increased expression of CPT1A mRNA (PMID 28242381)
- Benzamides analog inhibits the reaction [4-(N-methyl-N-nitrosamino)-1-(3-pyridyl)-1-butanone results in increased expression of DKK1 mRNA] (PMID 28321046)
- Benzamides analog binds to and results in decreased activity of KCNH1 protein (PMID 17982510)

Effects on cell and tissue processes:
- Benzamides analog inhibits the reaction [4-(N-methyl-N-nitrosamino)-1-(3-pyridyl)-1-butanone results in increased canonical Wnt signaling pathway involved in stem cell proliferation], in Lung, Cell Line, Tumor (PMID 28321046)
- Benzamides analog results in increased negative regulation of histone deacetylase activity, in HCT116 Cells (PMID 25699604)
- Benzamides analog results in decreased positive regulation of canonical Wnt signaling pathway, in Lung, Cell Line, Tumor (PMID 28321046)
- Benzamides analog inhibits the reaction [4-(N-methyl-N-nitrosamino)-1-(3-pyridyl)-1-butanone results in increased positive regulation of stem cell proliferation], in Lung, Cell Line, Tumor (PMID 28321046)
